Pathway figure: Hepatic p53 is regulated by transcription factor FOXO1 and acutely controls glycogen homeostasis
Paper: Hepatic p53 is regulated by transcription factor FOXO1 and acutely controls glycogen homeostasis. Moritz Oster, et al. J Biol Chem. 2022 Sep;298(9):102287. PMC9399478, F8
Text mining of the figure suggests these Homo sapiens genes: FOXO1, CDKN1A, TCEAL1, NSG1, H3P16, TP53, TP63, TP73

Caption: Summary figure. Liver p53 acutely regulates hepatic glycogen synthesis and triglyceride accumulation. Long-term deletion of p53 activates the glycogen synthesis pathway. FOXO1 represses hepatic p53 expression and, at least in part, mediates the upregulation of p53 upon refeeding. Both FOXO1 and p53 regulate target genes like p21 in a context-dependent manner. FOXO1, forkhead box O1 protein.
